# Pcdh15-Tmc2 complex
Organism: Mus musculus
Source: CORUM 5.0

Subunits:
1. Pcdh15
2. Tmc2